# neurofascin
KEGG ortholog K06757
Symbol: NFASC

Pathways:
* Cell adhesion molecules (map04514)
* IgSF CAM signaling (map04517)

Diseases:
* Neurodevelopmental disorder with central and peripheral motor dysfunction (H02990)

Functional classification:
* KEGG Orthology (KO) > Brite Hierarchies > Protein families: signaling and cellular processes > Cell adhesion molecules
* Cell adhesion molecules > Immunoglobulin superfamily > L1 family

Genes in model organisms:
* Homo sapiens (human): NFASC
* Mus musculus (house mouse): Nfasc
* Rattus norvegicus (rat): Nfasc
* Danio rerio (zebrafish): nfasca, nfascb

References:
* Homma K et al. Alternative splice variants encoding unstable protein domains exist in the human brain. J Mol Biol 343:1207-20 (2004) doi:10.1016/j.jmb.2004.09.028
* Kriebel M et al. Neurofascin: a switch between neuronal plasticity and stability. Int J Biochem Cell Biol 44:694-7 (2012) doi:10.1016/j.biocel.2012.01.012
